ABHD14B (abhydrolase domain containing 14B)
Signalling relations curated in SPIKE. Organism: Homo sapiens.

Interacts with: EXOSC10 (Y2H) [PMID 15231747]